Decanal (cpd09079) in ModelSEED biochemistry

formula C10H20O, charge 0, mass 156.0; SMILES CCCCCCCCCC=O; InChIKey KSMVZQYAVGTKIV-UHFFFAOYSA-N

Synonyms: 1-Decanal; 1-decanal; 1-decyl aldehyde; Capric aldehyde; capraldehyde; caprinaldehyde; decanaldehyde; n-decaldehyde

KEGG C12307; MetaCyc CPD-8490; ChEBI 31457; BiGG dcal

Formed in:
- NADP + H+ + beta-Citronellol <=> NADPH + Decanal (rxn35929, EC 1.1.1.71)
- NAD + H+ + beta-Citronellol <=> NADH + Decanal (rxn35930, EC 1.1.1.71)
- NADP + 3 H+ + Nerol <=> NADPH + Decanal (rxn36163, EC 1.1.1.71)
- NAD + 3 H+ + Nerol <=> NADH + Decanal (rxn36164, EC 1.1.1.71)
- NADP + H+ + (-)-Citronellol <=> NADPH + Decanal (rxn36170, EC 1.1.1.71)
- NAD + H+ + (-)-Citronellol <=> NADH + Decanal (rxn36171, EC 1.1.1.71)
- NADP + 5 H+ + hotrienol <=> NADPH + Decanal (rxn36176, EC 1.1.1.71)
- NAD + 5 H+ + hotrienol <=> NADH + Decanal (rxn36177, EC 1.1.1.71)
- NADP + 5 H+ + (-)-ipsdienol <=> NADPH + Decanal (rxn36200, EC 1.1.1.71)
- NAD + 5 H+ + (-)-ipsdienol <=> NADH + Decanal (rxn36201, EC 1.1.1.71)
- NADP + 5 H+ + (+)-ipsdienol <=> NADPH + Decanal (rxn36202, EC 1.1.1.71)
- NAD + 5 H+ + (+)-ipsdienol <=> NADH + Decanal (rxn36203, EC 1.1.1.71)
- NADP + 3 H+ + (-)-Linalool <=> NADPH + Decanal (rxn36204, EC 1.1.1.71)
- NAD + 3 H+ + (-)-Linalool <=> NADH + Decanal (rxn36205, EC 1.1.1.71)
- NADP + 3 H+ + (+)-Linalool <=> NADPH + Decanal (rxn36206, EC 1.1.1.71)
- NAD + 3 H+ + (+)-Linalool <=> NADH + Decanal (rxn36207, EC 1.1.1.71)
- NADP + 3 H+ + Geraniol <=> NADPH + Decanal (rxn36210, EC 1.1.1.71)
- NAD + 3 H+ + Geraniol <=> NADH + Decanal (rxn36211, EC 1.1.1.71)
- NADPH + H+ + (E)-2-decenal => NADP + Decanal (rxn52995)
- NADP + n-Decanol <=> NADPH + H+ + Decanal (rxn54457)
- O2 + 2-Oxoglutarate + decyl sulfate => CO2 + Succinate + Sulfate + H+ + Decanal (rxn55936)
- O2 + n-Decanol => H2O2 + Decanal (rxn56722)
Consumed in:
- H2O + NAD + Decanal => NADH + 2 H+ + Decanoate (rxn09956, EC 1.2.1.5)
- NADPH + Decanal => NADP + H+ + L-Menthol (rxn35705, EC 1.1.1.71)
- NADH + Decanal => NAD + H+ + L-Menthol (rxn35706, EC 1.1.1.71)
- NADPH + Decanal => NADP + 3 H+ + (1S,2S,4S)-Dihydrocarveol (rxn35758, EC 1.1.1.71)
- NADH + Decanal => NAD + 3 H+ + (1S,2S,4S)-Dihydrocarveol (rxn35759, EC 1.1.1.71)
- NADPH + Decanal => NADP + 3 H+ + (1R,2R,4R)-Dihydrocarveol (rxn35768, EC 1.1.1.71)
- NADH + Decanal => NAD + 3 H+ + (1R,2R,4R)-Dihydrocarveol (rxn35769, EC 1.1.1.71)
- NADPH + Decanal => NADP + 3 H+ + (1S,2S,4R)-Iso-dihydrocarveol (rxn35778, EC 1.1.1.71)
- NADH + Decanal => NAD + 3 H+ + (1S,2S,4R)-Iso-dihydrocarveol (rxn35779, EC 1.1.1.71)
- NADPH + Decanal => NADP + 3 H+ + (1R,2S,4R)-Neo-dihydrocarveol (rxn35788, EC 1.1.1.71)
- NADH + Decanal => NAD + 3 H+ + (1R,2S,4R)-Neo-dihydrocarveol (rxn35789, EC 1.1.1.71)
- NADPH + Decanal => NADP + 3 H+ + (1S,2R,4R)-Neoiso-dihydrocarveol (rxn35798, EC 1.1.1.71)
- NADH + Decanal => NAD + 3 H+ + (1S,2R,4R)-Neoiso-dihydrocarveol (rxn35799, EC 1.1.1.71)
- NADPH + Decanal => NADP + 3 H+ + (1R,2R,4S)-Iso-dihydrocarveol (rxn35808, EC 1.1.1.71)
- NADH + Decanal => NAD + 3 H+ + (1R,2R,4S)-Iso-dihydrocarveol (rxn35809, EC 1.1.1.71)
- NADPH + Decanal => NADP + 3 H+ + (1R,2S,4S)- Neoiso-dihydrocarveol (rxn35818, EC 1.1.1.71)
- NADH + Decanal => NAD + 3 H+ + (1R,2S,4S)- Neoiso-dihydrocarveol (rxn35819, EC 1.1.1.71)
- NADPH + Decanal => NADP + 3 H+ + (1S,2R,4S)-Neo-dihydrocarveol (rxn35828, EC 1.1.1.71)
- NADH + Decanal => NAD + 3 H+ + (1S,2R,4S)-Neo-dihydrocarveol (rxn35829, EC 1.1.1.71)
- NADPH + Decanal => NADP + 5 H+ + (4R,6R)-cis-Carveol (rxn35838, EC 1.1.1.71)
- NADH + Decanal => NAD + 5 H+ + (4R,6R)-cis-Carveol (rxn35839, EC 1.1.1.71)
- NADPH + Decanal => NADP + 5 H+ + (-)-trans-Carveol (rxn35848, EC 1.1.1.71)
- NADH + Decanal => NAD + 5 H+ + (-)-trans-Carveol (rxn35849, EC 1.1.1.71)
- NADPH + Decanal => NADP + 5 H+ + (4S,6S)-cis-Carveol (rxn35858, EC 1.1.1.71)
- NADH + Decanal => NAD + 5 H+ + (4S,6S)-cis-Carveol (rxn35859, EC 1.1.1.71)
- NADPH + Decanal => NADP + 3 H+ + (+)-Thujan-3-ol (rxn35994, EC 1.1.1.71)
- NADH + Decanal => NAD + 3 H+ + (+)-Thujan-3-ol (rxn35995, EC 1.1.1.71)
- NADPH + Decanal => NADP + 3 H+ + (R)-(+)-alpha-Terpineol (rxn36000, EC 1.1.1.71)
- NADH + Decanal => NAD + 3 H+ + (R)-(+)-alpha-Terpineol (rxn36001, EC 1.1.1.71)
- NADPH + Decanal => NADP + 3 H+ + (-)-thujan-3-ol (rxn36006, EC 1.1.1.71)
- NADH + Decanal => NAD + 3 H+ + (-)-thujan-3-ol (rxn36007, EC 1.1.1.71)
- NADPH + Decanal => NADP + 3 H+ + d-Borneol (rxn36014, EC 1.1.1.71)
- NADH + Decanal => NAD + 3 H+ + d-Borneol (rxn36015, EC 1.1.1.71)
- NADPH + Decanal => NADP + H+ + (+)-Neomenthol (rxn36020, EC 1.1.1.71)
- NADH + Decanal => NAD + H+ + (+)-Neomenthol (rxn36021, EC 1.1.1.71)
- NADPH + Decanal => NADP + 3 H+ + (-)-Borneol (rxn36026, EC 1.1.1.71)
- NADH + Decanal => NAD + 3 H+ + (-)-Borneol (rxn36027, EC 1.1.1.71)
- NADPH + Decanal => NADP + 5 H+ + (+)-trans-Carveol (rxn36032, EC 1.1.1.71)
- NADH + Decanal => NAD + 5 H+ + (+)-trans-Carveol (rxn36033, EC 1.1.1.71)
- NADPH + Decanal => NADP + 5 H+ + Perillyl alcohol (rxn36038, EC 1.1.1.71)
- NADH + Decanal => NAD + 5 H+ + Perillyl alcohol (rxn36039, EC 1.1.1.71)
- NADPH + Decanal => NADP + 5 H+ + (-)-trans-Isopiperitenol (rxn36044, EC 1.1.1.71)
- NADH + Decanal => NAD + 5 H+ + (-)-trans-Isopiperitenol (rxn36045, EC 1.1.1.71)
- NADPH + Decanal => NADP + 3 H+ + (L)-alpha-Terpineol (rxn36057, EC 1.1.1.71)
- NADH + Decanal => NAD + 3 H+ + (L)-alpha-Terpineol (rxn36058, EC 1.1.1.71)
- NADPH + Decanal => NADP + H+ + (+)-isomenthol (rxn36063, EC 1.1.1.71)
- NADH + Decanal => NAD + H+ + (+)-isomenthol (rxn36064, EC 1.1.1.71)
- NADPH + Decanal => NADP + H+ + (+)-neoisomenthol (rxn36069, EC 1.1.1.71)
- NADH + Decanal => NAD + H+ + (+)-neoisomenthol (rxn36070, EC 1.1.1.71)
- NADPH + Decanal => NADP + 3 H+ + Fenchyl alcohol (rxn36078, EC 1.1.1.71)
- NADH + Decanal => NAD + 3 H+ + Fenchyl alcohol (rxn36079, EC 1.1.1.71)
- NADPH + Decanal => NADP + 5 H+ + (+)-cis-verbenol (rxn36196, EC 1.1.1.71)
- NADH + Decanal => NAD + 5 H+ + (+)-cis-verbenol (rxn36197, EC 1.1.1.71)
- NADPH + Decanal => NADP + 5 H+ + (+)-trans-verbenol (rxn36198, EC 1.1.1.71)
- NADH + Decanal => NAD + 5 H+ + (+)-trans-verbenol (rxn36199, EC 1.1.1.71)
- NADPH + Decanal => NADP + 5 H+ + Neral (rxn36208, EC 1.1.1.71)
- NADH + Decanal => NAD + 5 H+ + Neral (rxn36209, EC 1.1.1.71)
- H2O + NADP + Decanal => NADPH + 8 H+ + Perillic acid (rxn36434, EC 1.2.1.5)
- H2O + NAD + Decanal => NADH + 8 H+ + Perillic acid (rxn36435, EC 1.2.1.5)
- H2O + NADP + Decanal => NADPH + 2 H+ + Decanoate (rxn36505, EC 1.2.1.5)